An enzyme

This enzyme is Transferred to 3.4.24.56.
EC 3.4.99.10
Class: Hydrolases > Acting on peptide bonds (peptidases) > Endopeptidases of unknown catalytic mechanism (sub-subclass is currently empty)

## Comment
- Transferred entry: insulinase. Now EC 3.4.24.56, insulysin

## History
- EC 3.4.99.10 created 1972, transferred 1976 to EC 3.4.22.11, transferred 1978 to EC 3.4.99.45, transferred 1993 to EC 3.4.24.56
